PIP4K2B (Homo sapiens): relations recorded in PhosphoSitePlus

PIP4K2B has its phosphorylation controlled by MAPK14 [PMID 16949365, 18691976, 19369195, 21983960, 24719451, 24782546 and 1 more].